# 5-hydroxytryptamine receptor 1A (gene HTR1A, UniProt P08908, HMDBP02566, locus 5q11.2-q13); also called 5-HT-1A, 5-HT1A, G-21, Serotonin receptor 1A

Organism: Homo sapiens
Type: enzyme
Location: Cell membrane; Multi-pass membrane protein
General function: Involved in G-protein coupled receptor protein signaling pathway
Specific function: This is one of the several different receptors for 5- hydroxytryptamine (serotonin), a biogenic hormone that functions as a neurotransmitter, a hormone, and a mitogen. The activity of this receptor is mediated by G proteins that inhibit adenylate cyclase activity
Domains: 7tm_1 (PF00001)

## Pathways
3-Methylthiofentanyl Action Pathway (SMP00679); Alfentanil Action Pathway (SMP00413); Alvimopan Action Pathway (SMP00685); Anileridine Action Pathway (SMP00674); Benzocaine Action Pathway (SMP00392); Bupivacaine Action Pathway (SMP00393); Buprenorphine Action Pathway (SMP00684); Carfentanil Action Pathway (SMP00414); Chloroprocaine Action Pathway (SMP00394); Citalopram Action Pathway (SMP00424); Cocaine Action Pathway (SMP00395); Codeine Action Pathway (SMP00405); Desipramine Action Pathway (SMP00423); Dezocine Action Pathway (SMP00676); Dibucaine Action Pathway (SMP00396); Dihydromorphine Action Pathway (SMP00689); Dimethylthiambutene Action Pathway (SMP00680); Diphenoxylate Action Pathway (SMP00675); Escitalopram Action Pathway (SMP00425); Ethylmorphine Action Pathway (SMP00681); Fentanyl Action Pathway (SMP00415); Fluoxetine Action Pathway (SMP00426); Heroin Action Pathway (SMP00407); Hydrocodone Action Pathway (SMP00411); Hydromorphone Action Pathway (SMP00410); Imipramine Action Pathway (SMP00422); Ketobemidone  Action Pathway (SMP00690); Levallorphan Action Pathway (SMP00683); Levobupivacaine Action Pathway (SMP00397); Levomethadyl Acetate Action Action Pathway (SMP00677); Levorphanol Action Pathway (SMP00673); Lidocaine (Local Anaesthetic) Action Pathway (SMP00398); Mepivacaine Action Pathway (SMP00399); Methadone Action Pathway (SMP00408); Methadyl Acetate Action Pathway (SMP00678); Morphine Action Pathway (SMP00406); Nalbuphine Action Pathway (SMP00691); Naloxone Action Pathway (SMP00688); Naltrexone Action Pathway (SMP00687); Nicotine Action Pathway (SMP00431); Oxybuprocaine Action Pathway (SMP00400); Oxycodone Action Pathway (SMP00409); Oxymorphone Action Pathway (SMP00412); Pentazocine Action Pathway (SMP00686); Prilocaine Action Pathway (SMP00401); Procaine Action Pathway (SMP00402); Proparacaine Action Pathway (SMP00403); Propoxyphene Action Pathway (SMP00672); Remifentanil Action Pathway (SMP00416); Ropivacaine Action Pathway (SMP00404); Sufentanil Action Pathway (SMP00417); Tramadol Action Action Pathway (SMP00671)

## Associated metabolites
Venlafaxine; Aripiprazole (PMID 12063084, 14647959, 14709325, 15257633, 15862515); Quetiapine; Serotonin; Propranolol; Sertraline; N-Desmethyleletriptan (PMID 11513839); Ziprasidone (PMID 10516958, 10924666, 11132243, 11910268, 12923612, 14728084); Methysergide (PMID 11049861, 14501155, 14517765, 14581123, 1838579); Cabergoline (PMID 18691132, 10641988, 18992242); Ropinirole (PMID 18691132); Zolmitriptan (PMID 11513839); Pramipexole (PMID 18691132, 10641988); Chlorpromazine (PMID 11755134, 9760039); Buspirone (PMID 10027850, 10064829, 10215901, 10221756, 10428422, 11752352, 14769835); Nortriptyline (PMID 7855217); Lisuride (PMID 11224054, 18691132, 12373423, 1678728, 1783326, 2887435); Trazodone (PMID 15888508, 7855217, 12127910); Apomorphine (PMID 18691132); Trimipramine (PMID 8863001); Alprenolol (PMID 1323650, 8392199, 9145928, 9806333); Naratriptan (PMID 14728705, 11152011); Pindolol (PMID 10088139, 10331108, 10432475, 10435400, 10490909, 11752352); Doxepin (PMID 7855217, 309138); Nefazodone (PMID 7855217); Pergolide (PMID 18691132, 10641988); Bromocriptine (PMID 18691132, 10641988); Paliperidone (PMID 11132243); Yohimbine (PMID 10611634, 6136920); Acepromazine (PMID 11755134, 9760039); Alverine (PMID 11697552); Molindone (PMID 2586632); Pipotiazine (PMID 11755134, 9760039); Thioproperazine (PMID 11755134, 9760039); Rotigotine (PMID 18691132); Vilazodone (PMID 12183683, 15507223); Bopindolol (PMID 10088139, 10331108, 10432475, 10435400, 10490909, 11752352); Cinitapride (PMID 9211565, 9562338)

## Gene Ontology
Component: cell part; membrane part; intrinsic to membrane; integral to membrane
Process: cell surface receptor linked signaling pathway; g-protein coupled receptor protein signaling pathway; signaling pathway; signaling

## References
PMID 15489334, PMID 15014171, PMID 17203973, PMID 3041227, PMID 1766875, PMID 8393041, PMID 3138543, PMID 7755630, PMID 9754630